Regulon: NanR regulon
Organism: Staphylococcus aureus subsp. aureus N315
Source: RegPrecise 3
Regulator type: Transcription factor
Regulation mode: repressor
Size: 5 genes in 4 operons
Method: comparative genomics reconstruction; positions are relative to the first gene's start codon
Biological process: Sialic acid utilization; N-acetylglucosamine utilization
Effector: N-acetylmannosamine-6-phosphate
Regulator family: RpiR
Regulator locus tag: SA0306
Regulog: NanR - Staphylococcaceae

Regulated operons:
Operon nanE
  Site: ATGAAAAATATTTTCAA at -103 (score 6.3)
  nanE (SA0307): N-acetylmannosamine-6-phosphate 2-epimerase (EC 5.1.3.9)
Operon nanA-nanT
  Site: TTGAAAAACATTTTCAT at -132 (score 6.1)
  nanA (SA0304): N-acetylneuraminate lyase (EC 4.1.3.3)
  nanT (SA0303): N-Acetylneuraminic acid permease
Operon nanR
  Site: TTGAAAATATTTTTCAT at -53 (score 6.3)
  nanR (SA0306): Sialic acid utilization regulator NanR, RpiR family
Operon nanK
  Site: ATGAAAATGTTTTTCAA at -42 (score 6.1)
  nanK (SA0305): N-acetylmannosamine kinase (EC 2.7.1.60)
